RHEA:34327: 4-nitrophenol 4-monooxygenase

Enzyme classification: EC 1.14.13.167, 4-nitrophenol 4-monooxygenase
Equation: 4-nitrophenol + NADPH + O2 + H(+) = 1,4-benzoquinone + nitrite + NADP(+) + H2O
Left side:
- 4-nitrophenol [4-nitrophenolate]: CHEBI:57917; formula C6H4NO3, charge -1; SMILES O=[N+]([O-])c1ccc([O-])cc1
- NADPH [NADPH(4−)]: CHEBI:57783; formula C21H26N7O17P3, charge -4; SMILES NC(=O)C1=CN([C@@H]2O[C@H](COP(=O)([O-])OP(=O)([O-])OC[C@H]3O[C@@H](n4cnc5c(N)ncnc54)[C@H](OP(=O)([O-])[O-])[C@@H]3O)[C@@H](O)[C@H]2O)C=CC1
- O2 [dioxygen]: CHEBI:15379; formula O2, charge 0; SMILES O=O
- H(+) [hydron]: CHEBI:15378; formula H, charge 1; SMILES [H+]
Right side:
- 1,4-benzoquinone: CHEBI:16509; formula C6H4O2, charge 0; SMILES O=C1C=CC(=O)C=C1
- nitrite: CHEBI:16301; formula NO2, charge -1; SMILES O=N[O-]
- NADP(+) [NADP(3−)]: CHEBI:58349; formula C21H25N7O17P3, charge -3; SMILES NC(=O)c1ccc[n+]([C@@H]2O[C@H](COP(=O)([O-])OP(=O)([O-])OC[C@H]3O[C@@H](n4cnc5c(N)ncnc54)[C@H](OP(=O)([O-])[O-])[C@@H]3O)[C@@H](O)[C@H]2O)c1
- H2O [water]: CHEBI:15377; formula H2O, charge 0; SMILES O
Reaction SMILES (left to right): O=[N+]([O-])C1=CC=C([O-])C=C1.NC(=O)C1=CN([C@@H]2O[C@H](COP(=O)([O-])OP(=O)([O-])OC[C@H]3O[C@@H](N4C=NC5=C4N=CN=C5N)[C@H](OP(=O)([O-])[O-])[C@@H]3O)[C@@H](O)[C@H]2O)C=CC1.O=O.[H+]>>O=C1C=CC(=O)C=C1.O=N[O-].NC(=O)C1=CC=C[N+]([C@@H]2O[C@H](COP(=O)([O-])OP(=O)([O-])OC[C@H]3O[C@@H](N4C=NC5=C4N=CN=C5N)[C@H](OP(=O)([O-])[O-])[C@@H]3O)[C@@H](O)[C@H]2O)=C1.[H]O[H]
Status: approved, chemically balanced.
Gene Ontology function: GO:0018632 4-nitrophenol 4-monooxygenase activity
Cross-references: MetaCyc RXN-8739; KEGG R05258

Enzymes curated in Swiss-Prot (1 proteins, 1 organisms):
- Pseudomonas sp. (strain WBC-3): pnpA, Para-nitrophenol 4-monooxygenase (C1I201; experimental; PMID:19218392)

Literature: PMID:19218392
